One subsystem of Curated model of A. baumannii ATCC 19606 (BioModels MODEL2406250008), a genome-scale metabolic model of Acinetobacter baumannii ATCC 19606 = CIP 70.34 = JCM 6841: 179 reactions and 198 genes (part 2 of 2).

98. 2-dehydro-3-deoxy-6-phospho-D-gluconate D-glyceraldehyde-3-phosphate-lyase (pyruvate-forming), EC 4.1.2.14, 4.1.2.55
   2-Dehydro-3-deoxy-6-phospho-D-gluconate -> Pyruvate + D-Glyceraldehyde 3-phosphate  (cytoplasm)
   Genes: PROKKA_00632

99. D-Gluconate:NADP+ 2-oxidoreductase, EC 1.1.1.215
   NADP+ + D-Gluconic acid <-> NADPH + H+ + 2-Keto-D-gluconic acid  (cytoplasm)
   Genes: PROKKA_02376

100. Propanoyl-CoA:carbon-dioxide ligase (ADP-forming), EC 6.4.1.3
   ATP + Propanoyl-CoA + HCO3- -> ADP + Orthophosphate + (S)-Methylmalonyl-CoA  (cytoplasm)
   Genes: PROKKA_01636

101. (S)-3-Hydroxybutanoyl-CoA:NAD+ oxidoreductase, EC 1.1.1.35
   (S)-3-Hydroxybutanoyl-CoA + NAD+ <-> Acetoacetyl-CoA + NADH + H+  (cytoplasm)
   Genes: PROKKA_03590 or PROKKA_02492 or PROKKA_00821

102. (S)-3-Hydroxybutanoyl-CoA:NADP+ oxidoreductase, EC 1.1.1.157
   (S)-3-Hydroxybutanoyl-CoA + NADP+ <-> Acetoacetyl-CoA + NADPH + H+  (cytoplasm)
   Genes: PROKKA_03726 or PROKKA_03673

103. xanthine:NAD+ oxidoreductase, EC 1.17.1.4
   Xanthine + NAD+ + H2O <-> Urate + NADH + H+  (cytoplasm)
   Genes: PROKKA_02187 and PROKKA_02188

104. Phenylacetaldehyde:NAD+ oxidoreductase, EC 1.2.1.5, 1.2.1.39
   Phenylacetaldehyde + NAD+ + H2O <-> Phenylacetic acid + NADH + H+  (cytoplasm)
   Genes: PROKKA_02778

105. Phenylacetate:CoA ligase, EC 6.2.1.30
   ATP + Phenylacetic acid + CoA -> AMP + Diphosphate + Phenylacetyl-CoA  (cytoplasm)
   Genes: PROKKA_03675

106. phenylacetyl-CoA:oxygen oxidoreductase (1,2-epoxidizing), EC 1.14.13.149
   NADPH + Oxygen + H+ + Phenylacetyl-CoA <-> H2O + NADP+ + 2-(1,2-Epoxy-1,2-dihydrophenyl)acetyl-CoA  (cytoplasm)
   Genes: PROKKA_03669 and PROKKA_03667 and PROKKA_03666 and PROKKA_03668 and PROKKA_03670

107. 2-phenylacetamide amidohydrolase, EC 3.5.1.4
   2-Phenylacetamide + H2O <-> Phenylacetic acid + Ammonia  (cytoplasm)
   Genes: PROKKA_02766 or PROKKA_03618

108. D-fructose 1-phosphate D-glyceraldehyde-3-phosphate-lyase, EC 4.1.2.13
   D-Fructose 1-phosphate -> Glycerone phosphate + D-Glyceraldehyde  (cytoplasm)
   Genes: PROKKA_03112

109. 4-hydroxyphenylacetate,NADH:oxygen oxidoreductase (3-hydroxylating), EC 1.14.14.9
   4-Hydroxyphenylacetate + Oxygen + NADH + H+ <-> 3,4-Dihydroxyphenylacetate + NAD+ + H2O  (cytoplasm)
   Genes: PROKKA_00462

110. N-Succinyl-LL-2,6-diaminoheptanedioate amidohydrolase, EC 3.5.1.18
   N-Succinyl-LL-2,6-diaminoheptanedioate + H2O -> LL-2,6-Diaminoheptanedioate + Succinate  (cytoplasm)
   Genes: PROKKA_01664

111. LL-2,6-Diaminoheptanedioate 2-epimerase, EC 5.1.1.7
   LL-2,6-Diaminoheptanedioate <-> meso-2,6-Diaminoheptanedioate  (cytoplasm)
   Genes: PROKKA_01970

112. meso-2,6-diaminoheptanedioate carboxy-lyase (L-lysine-forming), EC 4.1.1.20
   meso-2,6-Diaminoheptanedioate -> L-Lysine + CO2  (cytoplasm)
   Genes: PROKKA_01969

113. L-lysine,NADPH:oxygen oxidoreductase (6-hydroxylating), EC 1.14.13.59
   L-Lysine + Oxygen + NADPH + H+ -> N6-Hydroxy-L-lysine + NADP+ + H2O  (cytoplasm)
   Genes: PROKKA_02169 or PROKKA_03032

114. alpha-D-Glucose 6-phosphate ketol-isomerase, EC 5.1.3.15, 5.3.1.9
   alpha-D-Glucose 6-phosphate <-> beta-D-Glucose 6-phosphate  (cytoplasm)
   Genes: PROKKA_01040

115. (S)-3-hydroxybutanoyl-CoA hydro-lyase, EC 4.2.1.17
   (S)-3-Hydroxybutanoyl-CoA <-> Crotonoyl-CoA + H2O  (cytoplasm)
   Genes: PROKKA_00996 or PROKKA_00568 or PROKKA_03338 or PROKKA_03672 or PROKKA_03728 or PROKKA_03089 or PROKKA_01638 or PROKKA_02023 or PROKKA_03742 or PROKKA_03721 or PROKKA_03671 or PROKKA_00204 or PROKKA_00821 or PROKKA_00997

116. 3-Hydroxypropionyl-CoA hydro-lyase, EC 4.2.1.17, 4.2.1.116
   3-Hydroxypropionyl-CoA <-> Propenoyl-CoA + H2O  (cytoplasm)
   Genes: PROKKA_00997 or PROKKA_00568 or PROKKA_03338 or PROKKA_03672 or PROKKA_03728 or PROKKA_03089 or PROKKA_01638 or PROKKA_02023 or PROKKA_03742 or PROKKA_03721 or PROKKA_03671 or PROKKA_00204 or PROKKA_00996 or PROKKA_00821

117. 4-Maleylacetoacetate cis-trans-isomerase, EC 5.2.1.2
   4-Maleylacetoacetate -> 4-Fumarylacetoacetate  (cytoplasm)
   Genes: PROKKA_01309

118. 4-fumarylacetoacetate fumarylhydrolase, EC 3.7.1.2
   4-Fumarylacetoacetate + H2O -> Acetoacetate + Fumarate  (cytoplasm)
   Genes: PROKKA_01308

119. 4-Carboxymuconolactone carboxy-lyase, EC 4.1.1.44
   2-Carboxy-2,5-dihydro-5-oxofuran-2-acetate -> CO2 + 2-Oxo-2,3-dihydrofuran-5-acetate  (cytoplasm)
   Genes: PROKKA_02746 and PROKKA_02217 and PROKKA_03705

120. 4-Carboxymethylenebut-2-en-4-olide lactonohydrolase, EC 3.1.1.45
   H2O + cis-4-Carboxymethylenebut-2-en-4-olide <-> 2-Maleylacetate  (cytoplasm)
   Genes: PROKKA_02933

121. 4-carboxymethylenebut-2-en-4-olide lactonohydrolase, EC 3.1.1.45
   H2O + trans-4-Carboxymethylenebut-2-en-4-olide <-> 2-Maleylacetate  (cytoplasm)
   Genes: PROKKA_02933

122. 5-fluoromuconolactone lactonohydrolase, EC 3.1.1.45
   H2O + 5-Fluoromuconolactone <-> 2-Maleylacetate + Hydrofluoric acid  (cytoplasm)
   Genes: PROKKA_02933

123. 4-fluoromuconolactone lactonohydrolase, EC 3.1.1.45
   H2O + 4-Fluoromuconolactone <-> 2-Maleylacetate + Hydrofluoric acid  (cytoplasm)
   Genes: PROKKA_02933

124. 4-Chlorocatechol + Oxygen REVERSIBLE_RXN_SIGN 3-Chloro-cis,cis-muconate 4-Chlorocatechol + Oxygen, EC 1.13.11.1
   Oxygen + 4-Chlorocatechol <-> 3-Chloro-cis,cis-muconate  (cytoplasm)
   Genes: PROKKA_02785

125. 3-Chloro-cis,cis-muconate REVERSIBLE_RXN_SIGN Protoanemonin + Hydrochloric acid + CO2 3-Chloro-cis,cis-muconate, EC 5.5.1.1
   3-Chloro-cis,cis-muconate <-> CO2 + Hydrochloric acid + Protoanemonin  (cytoplasm)
   Genes: PROKKA_02787

126. Protoanemonin lactonohydrolase, EC 3.1.1.45
   H2O + Protoanemonin <-> cis-Acetylacrylate  (cytoplasm)
   Genes: PROKKA_02933

127. 5-Carboxymethyl-2-hydroxymuconate delta2,delta4-2-oxo,delta3-isomerase, EC 5.3.3.10
   5-Carboxymethyl-2-hydroxymuconate -> 5-Carboxy-2-oxohept-3-enedioate  (cytoplasm)
   Genes: PROKKA_02546

128. 6-oxohexanoate:NADP oxidoreductase, EC 1.2.1.4, 1.2.1.63
   H2O + NADP+ + Adipate semialdehyde <-> NADPH + H+ + Adipate  (cytoplasm)
   Genes: PROKKA_03329 and PROKKA_02794 and PROKKA_02833 and PROKKA_03662

129. Toluate + Oxygen + NADH + H+ REVERSIBLE_RXN_SIGN cis-1,2-Dihydroxy-4-methylcyclohexa-3,5-diene-1-carboxylate + NAD+ Toluate + Oxygen + NADH + H+, EC 1.14.12.-
   NADH + Oxygen + H+ + Toluate -> NAD+ + cis-1,2-Dihydroxy-4-methylcyclohexa-3,5-diene-1-carboxylate  (cytoplasm)
   Genes: PROKKA_03468 and PROKKA_03467 and PROKKA_03469

130. cis-1,2-Dihydroxy-4-methylcyclohexa-3,5-diene-1-carboxylate:NAD+ oxidoreductase (decarboxylating), EC 1.3.1.67
   NAD+ + cis-1,2-Dihydroxy-4-methylcyclohexa-3,5-diene-1-carboxylate -> NADH + CO2 + H+ + 4-Methylcatechol  (cytoplasm)
   Genes: PROKKA_03466

131. 4-Methylcatechol:oxygen 1,2-oxidoreductase(decyclizing), EC 1.13.11.1
   Oxygen + 4-Methylcatechol <-> 3-Methyl-cis,cis-hexadienedioate  (cytoplasm)
   Genes: PROKKA_02785

132. 4-Methylmuconolactone lyase (decyclizing), EC 5.5.1.1
   4-Methylmuconolactone <-> 3-Methyl-cis,cis-hexadienedioate  (cytoplasm)
   Genes: PROKKA_02787

133. muconate cycloisomerase, EC 5.5.1.1
   3-Methyl-cis,cis-hexadienedioate <-> 3-Methylmuconolactone  (cytoplasm)
   Genes: PROKKA_02787

134. cis-1,2-Dihydroxy-4-methylcyclohexa-3,5-diene-1-carboxylate:NADP+ oxidoreductase (decarboxylating), EC 1.3.1.67
   NADP+ + cis-1,2-Dihydroxy-4-methylcyclohexa-3,5-diene-1-carboxylate -> NADPH + CO2 + H+ + 4-Methylcatechol  (cytoplasm)
   Genes: PROKKA_03466

135. Toluate + Oxygen + NADPH + H+ REVERSIBLE_RXN_SIGN cis-1,2-Dihydroxy-4-methylcyclohexa-3,5-diene-1-carboxylate + NADP+ Toluate + Oxygen + NADPH + H+, EC 1.14.12.-
   NADPH + Oxygen + H+ + Toluate -> NADP+ + cis-1,2-Dihydroxy-4-methylcyclohexa-3,5-diene-1-carboxylate  (cytoplasm)
   Genes: PROKKA_03468 and PROKKA_03467 and PROKKA_03469

136. o-Toluate + Oxygen + NADH + H+ REVERSIBLE_RXN_SIGN 1,2-Dihydroxy-6-methylcyclohexa-3,5-dienecarboxylate + NAD+ o-Toluate + Oxygen + NADH + H+, EC 1.14.12.-
   NADH + Oxygen + H+ + o-Toluate <-> NAD+ + 1,2-Dihydroxy-6-methylcyclohexa-3,5-dienecarboxylate  (cytoplasm)
   Genes: PROKKA_03468 and PROKKA_03467 and PROKKA_03469

137. 1,2-Dihydroxy-6-methylcyclohexa-3,5-dienecarboxylate:NAD+ oxidoreductase (decarboxylating), EC 1.3.1.68
   NAD+ + 1,2-Dihydroxy-6-methylcyclohexa-3,5-dienecarboxylate <-> NADH + CO2 + H+ + 2,3-Dihydroxytoluene  (cytoplasm)
   Genes: PROKKA_03466

138. 1,6-dihydroxy-5-methylcyclohexa-2,4-dienecarboxylate:NAD+ oxidoreductase (decarboxylating), EC 1.3.1.-
   NAD+ + 1,6-Dihydroxy-5-methylcyclohexa-2,4-dienecarboxylate <-> NADH + CO2 + H+ + 2,3-Dihydroxytoluene  (cytoplasm)
   Genes: PROKKA_03466

139. cis-2-Chloro-4-carboxymethylenebut-2-en-1,4-olide + H2O REVERSIBLE_RXN_SIGN 2-Chloromaleylacetate cis-2-Chloro-4-carboxymethylenebut-2-en-1,4-olide + H2O, EC 3.1.1.45
   H2O + cis-2-Chloro-4-carboxymethylenebut-2-en-1,4-olide <-> 2-Chloromaleylacetate  (cytoplasm)
   Genes: PROKKA_02933

140. Benzoate + NADH + H+ + Oxygen REVERSIBLE_RXN_SIGN (1R,6S)-1,6-Dihydroxycyclohexa-2,4-diene-1-carboxylate + NAD+ Benzoate + NADH + H+ + Oxygen, EC 1.14.12.10
   NADH + Oxygen + H+ + Benzoate -> NAD+ + (1R,6S)-1,6-Dihydroxycyclohexa-2,4-diene-1-carboxylate  (cytoplasm)
   Genes: PROKKA_03468 and PROKKA_03467 and PROKKA_03469

141. Benzoate + NADPH + H+ + Oxygen REVERSIBLE_RXN_SIGN (1R,6S)-1,6-Dihydroxycyclohexa-2,4-diene-1-carboxylate + NADP+ Benzoate + NADPH + H+ + Oxygen, EC 1.14.12.10
   NADPH + Oxygen + H+ + Benzoate -> NADP+ + (1R,6S)-1,6-Dihydroxycyclohexa-2,4-diene-1-carboxylate  (cytoplasm)
   Genes: PROKKA_03468 and PROKKA_03467 and PROKKA_03469

142. m-Methylbenzoate + NADH + Oxygen + H+ REVERSIBLE_RXN_SIGN 1,6-Dihydroxy-5-methylcyclohexa-2,4-dienecarboxylate + NAD+ m-Methylbenzoate + NADH + Oxygen + H+, EC 1.14.12.-
   NADH + Oxygen + H+ + m-Methylbenzoate <-> NAD+ + 1,6-Dihydroxy-5-methylcyclohexa-2,4-dienecarboxylate  (cytoplasm)
   Genes: PROKKA_03468 and PROKKA_03467 and PROKKA_03469

143. mandelamide hydrolase, EC 3.5.1.86
   H2O + (R)-Mandelamide <-> Ammonia + (R)-Mandelate  (cytoplasm)
   Genes: PROKKA_02867

144. 5-hydroxyisourate amidohydrolase, EC 3.5.2.17
   H2O + 5-Hydroxyisourate <-> 5-Hydroxy-2-oxo-4-ureido-2,5-dihydro-1H-imidazole-5-carboxylate  (cytoplasm)
   Genes: PROKKA_01252 and PROKKA_02426

145. 5-hydroxy-2-oxo-4-ureido-2,5-dihydro-1H-imidazole-5-carboxylate carboxy-lyase [(S)-allantoin-forming], EC 4.1.1.97
   5-Hydroxy-2-oxo-4-ureido-2,5-dihydro-1H-imidazole-5-carboxylate -> CO2 + (S)-Allantoin  (cytoplasm)
   Genes: PROKKA_01251

146. (S)-allantoin amidohydrolase, EC 3.5.2.5
   H2O + (S)-Allantoin <-> Allantoate  (cytoplasm)
   Genes: PROKKA_01250

147. Allantoate amidinohydrolase, EC 3.5.3.4
   Allantoate + H2O <-> (-)-Ureidoglycolate + Urea  (cytoplasm)
   Genes: PROKKA_01256

148. Urea amidohydrolase, EC 3.5.1.5
   Urea + H2O -> CO2 + 2 Ammonia  (cytoplasm)
   Genes: PROKKA_00275 and PROKKA_00276 and PROKKA_00274

149. (S)-ureidoglycolate amidohydrolase (decarboxylating), EC 4.3.2.3
   (-)-Ureidoglycolate + H2O -> Glyoxylate + 2 Ammonia + CO2  (cytoplasm)
   Genes: PROKKA_01257

150. allantoin racemase, EC 5.1.99.3
   (S)-Allantoin <-> (R)(-)-Allantoin  (cytoplasm)
   Genes: PROKKA_03231

151. 3-phenylpropanoate,NADH:oxygen oxidoreductase (2,3-hydroxylating), EC 1.14.12.19
   NADH + Oxygen + H+ + Phenylpropanoate <-> NAD+ + cis-3-(Carboxy-ethyl)-3,5-cyclo-hexadiene-1,2-diol  (cytoplasm)
   Genes: PROKKA_00208

152. trans-cinnamate,NADH:oxygen oxidoreductase (2,3-hydroxylating), EC 1.14.12.19
   NADH + Oxygen + H+ + trans-Cinnamate <-> NAD+ + cis-3-(3-Carboxyethenyl)-3,5-cyclohexadiene-1,2-diol  (cytoplasm)
   Genes: PROKKA_00208

153. catechol:oxygen 1,2-oxidoreductase, EC 1.13.11.1
   Oxygen + 3,4,6-Trichlorocatechol <-> 2,3,5-Trichloro-cis,cis-muconate  (cytoplasm)
   Genes: PROKKA_02785

154. 4-carboxymethylenebut-2-en-4-olide lactonohydrolase, EC 3.1.1.45
   H2O + 2,5-Dichloro-carboxymethylenebut-2-en-4-olide <-> 2,5-Dichloro-4-oxohex-2-enedioate  (cytoplasm)
   Genes: PROKKA_02933

155. catechol:oxygen 1,2-oxidoreductase, EC 1.13.11.1
   Oxygen + 3-Chlorocatechol <-> 2-Chloro-cis,cis-muconate  (cytoplasm)
   Genes: PROKKA_02785

156. Adipyl-CoA + FAD REVERSIBLE_RXN_SIGN 5-Carboxy-2-pentenoyl-CoA + FADH2 Adipyl-CoA + FAD, EC 1.3.99.-
   FAD + Adipyl-CoA <-> FADH2 + 5-Carboxy-2-pentenoyl-CoA  (cytoplasm)
   Genes: PROKKA_03718 and PROKKA_03729

157. enzyme N6-(dihydrolipoyl)lysine:NAD+ oxidoreductase, EC 1.8.1.4
   Enzyme N6-(dihydrolipoyl)lysine + NAD+ -> Enzyme N6-(lipoyl)lysine + NADH + H+  (cytoplasm)
   Genes: PROKKA_01887 or PROKKA_01788 or PROKKA_02976

158. Trinitrotoluene + 2 NADPH + 2 H+ REVERSIBLE_RXN_SIGN 4-Hydroxylamino-2,6-dinitrotoluene + 2 NADP+ + H2O Trinitrotoluene + 2 NADPH + 2 H+, EC 1.-.-.-
   2 NADPH + 2 H+ + Trinitrotoluene -> H2O + 2 NADP+ + 4-Hydroxylamino-2,6-dinitrotoluene  (cytoplasm)
   Genes: PROKKA_02532

159. Trinitrotoluene + 2 NADH + 2 H+ REVERSIBLE_RXN_SIGN 4-Hydroxylamino-2,6-dinitrotoluene + 2 NAD+ + H2O Trinitrotoluene + 2 NADH + 2 H+, EC 1.-.-.-
   2 NADH + 2 H+ + Trinitrotoluene -> H2O + 2 NAD+ + 4-Hydroxylamino-2,6-dinitrotoluene  (cytoplasm)
   Genes: PROKKA_02532

160. Trinitrotoluene + 2 NADH + 2 H+ REVERSIBLE_RXN_SIGN 2-Hydroxylamino-4,6-dinitrotoluene + 2 NAD+ + H2O Trinitrotoluene + 2 NADH + 2 H+, EC 1.-.-.-
   2 NADH + 2 H+ + Trinitrotoluene <-> H2O + 2 NAD+ + 2-Hydroxylamino-4,6-dinitrotoluene  (cytoplasm)
   Genes: PROKKA_02532

161. 2-fluorobenzoate,NADH:oxygen oxidoreductase (1,2-hydroxylating), EC 1.14.12.10
   NADH + Oxygen + H+ + 2-Fluorobenzoate <-> NAD+ + 2-Fluorocyclohexadiene-cis,cis-1,2-diol-1-carboxylate  (cytoplasm)
   Genes: PROKKA_03468 and PROKKA_03467 and PROKKA_03469

162. 2-fluorobenzoate,NADH:oxygen oxidoreductase (1,2-hydroxylating), EC 1.14.12.10
   NADH + Oxygen + H+ + 2-Fluorobenzoate <-> NAD+ + 6-Fluorocyclohexadiene-cis,cis-1,2-diol-1-carboxylate  (cytoplasm)
   Genes: PROKKA_03468 and PROKKA_03467 and PROKKA_03469

163. 3-fluorobenzoate,NADH:oxygen oxidoreductase (1,2-hydroxylating), EC 1.14.12.10
   NADH + Oxygen + H+ + 3-Fluorobenzoate <-> NAD+ + 3-Fluorocyclohexadiene-cis,cis-1,2-diol-1-carboxylate  (cytoplasm)
   Genes: PROKKA_03468 and PROKKA_03467 and PROKKA_03469

164. 3-fluorocyclohexadiene-cis,cis-1,2-diol-1-carboxylate:NAD+oxidoreductase (decarboxylating), EC 1.3.1.25
   NAD+ + 3-Fluorocyclohexadiene-cis,cis-1,2-diol-1-carboxylate <-> NADH + CO2 + H+ + 3-Fluorocatechol  (cytoplasm)
   Genes: PROKKA_03466

165. 3-fluorocatechol:oxygen 1,2-oxidoreductase, EC 1.13.11.1
   Oxygen + 3-Fluorocatechol <-> 2-Fluoro-cis,cis-muconate  (cytoplasm)
   Genes: PROKKA_02785

166. 3-fluorobenzoate,NADH:oxygen oxidoreductase (1,2-hydroxylating), EC 1.14.12.10
   NADH + Oxygen + H+ + 3-Fluorobenzoate <-> NAD+ + 5-Fluorocyclohexadiene-cis,cis-1,2-diol-1-carboxylate  (cytoplasm)
   Genes: PROKKA_03468 and PROKKA_03467 and PROKKA_03469

167. 5-Fluorocyclohexadiene-cis,cis-1,2-diol-1-carboxylate:NAD+oxidoreductase (decarboxylating), EC 1.3.1.25
   NAD+ + 5-Fluorocyclohexadiene-cis,cis-1,2-diol-1-carboxylate <-> NADH + CO2 + H+ + 4-Fluorocatechol  (cytoplasm)
   Genes: PROKKA_03466

168. 4-fluorocyclohexadiene-cis,cis-1,2-diol-1-carboxylate:NAD+oxidoreductase (decarboxylating), EC 1.3.1.25
   NAD+ + 4-Fluorocyclohexadiene-cis,cis-1,2-diol-1-carboxylate <-> NADH + CO2 + H+ + 4-Fluorocatechol  (cytoplasm)
   Genes: PROKKA_03466

169. 4-fluorocatechol:oxygen 1,2-oxidoreductase, EC 1.13.11.1
   Oxygen + 4-Fluorocatechol <-> 3-Fluoro-cis,cis-muconate  (cytoplasm)
   Genes: PROKKA_02785

170. 4-fluoromuconolactone lyase (decyclizing), EC 5.5.1.1
   3-Fluoro-cis,cis-muconate <-> 4-Fluoromuconolactone  (cytoplasm)
   Genes: PROKKA_02787

171. 4-fluorobenzoate,NADH:oxygen oxidoreductase (1,2-hydroxylating), EC 1.14.12.10
   NADH + Oxygen + H+ + 4-Fluorobenzoate <-> NAD+ + 4-Fluorocyclohexadiene-cis,cis-1,2-diol-1-carboxylate  (cytoplasm)
   Genes: PROKKA_03468 and PROKKA_03467 and PROKKA_03469

172. tetrachlorocatechol:oxygen 1,2-oxidoreductase, EC 1.13.11.1
   Oxygen + Tetrachlorocatechol <-> Tetrachloro-cis,cis-muconate  (cytoplasm)
   Genes: PROKKA_02785

173. 2,3,5-trichlorodienelactone lactonohydrolase, EC 3.1.1.45
   H2O + 2,3,5-Trichlorodienelactone <-> 2,3,5-Trichloromaleylacetate  (cytoplasm)
   Genes: PROKKA_02933

174. dienelactone hydrolase, EC 3.1.1.45
   H2O + 3-Chloro-2-methyldienelactone <-> 3-Chloro-2-methylmaleylacetate  (cytoplasm)
   Genes: PROKKA_02933

175. dienelactone hydrolase, EC 3.1.1.45
   H2O + 2-Chloro-5-methyl-cis-dienelactone <-> 2-Chloro-5-methylmaleylacetate  (cytoplasm)
   Genes: PROKKA_02933

176. 3-hydroxypropionate:NADP+ oxidoreductase, EC 1.1.1.298, 1.1.1.-
   NADP+ + 3-Hydroxypropanoate <-> NADPH + H+ + 3-Oxopropanoate  (cytoplasm)
   Genes: PROKKA_02055

177. (R)-lactate hydro-lyase, EC 4.2.1.130
   H2O + Methylglyoxal -> (R)-Lactate  (cytoplasm)
   Genes: PROKKA_01828

178. 2-oxepin-2(3H)-ylideneacetyl-CoA hydrolyase, EC 3.3.2.12
   H2O + 2-Oxepin-2(3H)-ylideneacetyl-CoA <-> 3-Oxo-5,6-dehydrosuberyl-CoA semialdehyde  (cytoplasm)
   Genes: PROKKA_03665

179. 3-oxo-5,6-dehydrosuberyl-CoA semialdehyde:NADP+ oxidoreductase, EC 1.17.1.7
   H2O + NADP+ + 3-Oxo-5,6-dehydrosuberyl-CoA semialdehyde <-> NADPH + H+ + 3-Oxo-5,6-dehydrosuberyl-CoA  (cytoplasm)
   Genes: PROKKA_03665

Subsystem: Microbial metabolism in diverse environments